Causal activity model. Organism: Saccharomyces cerevisiae S288C.

Other statements:
- JID1 (located in mitochondrial inner membrane) [PMID 19682992]

Gene products: JID1

Model: Jid1 is integral protein of mt inner membrane